Regulon: Rex regulon
Species: Janibacter sp. HTCC2649
Database: RegPrecise 3
Biological process: Energy metabolism
Effector: NADH
Regulator family: Rex
Regulator locus tag: JNB_09294
Regulog: Rex - Actinomycetales
Regulator type: Transcription factor
Regulation mode: repressor
Size: 28 genes in 3 operons
Method: comparative genomics reconstruction; positions are relative to the first gene's start codon

Regulated operons:
Operon rex-hemA-hemC-hemD-hemB
  Site: TTGTGCATCGCTTCACAA at -72 (score 5.3)
  rex (JNB_09294): Redox-sensitive transcriptional regulator Rex
  hemA (JNB_09289): Glutamyl-tRNA reductase (EC 1.2.1.70)
  hemC (JNB_09284): Porphobilinogen deaminase (EC 2.5.1.61)
  hemD (JNB_09279): Uroporphyrinogen-III methyltransferase (EC 2.1.1.107) / Uroporphyrinogen-III synthase (EC 4.2.1.75)
  hemB (JNB_09274): Porphobilinogen synthase (EC 4.2.1.24)
Operon atpI-atpB-atpE-atpF-atpH-atpA-atpG-atpD-atpC
  Site: TTGTGATAGTTTTCACAA at -49 (score 5.7)
  atpI (JNB_07044): ATP synthase protein I
  atpB (JNB_07039): ATP synthase A chain (EC 3.6.3.14)
  atpE (JNB_07034): ATP synthase C chain (EC 3.6.3.14)
  atpF (JNB_07029): ATP synthase B chain (EC 3.6.3.14)
  atpH (JNB_07024): ATP synthase delta chain (EC 3.6.3.14)
  atpA (JNB_07019): ATP synthase alpha chain (EC 3.6.3.14)
  atpG (JNB_07014): ATP synthase gamma chain (EC 3.6.3.14)
  atpD (JNB_07009): ATP synthase beta chain (EC 3.6.3.14)
  atpC (JNB_07004): ATP synthase epsilon chain (EC 3.6.3.14)
Operon nuoA-nuoB-nuoCD-nuoCD-nuoE-nuoF-nuoG-nuoH-nuoI-nuoJ-nuoK-nuoL-nuoM-nuoN
  Site: TCGTGAAGACTTTCACAA at -216 (score 5.9)
  nuoA (JNB_09029): NADH ubiquinone oxidoreductase chain A (EC 1.6.5.3)
  nuoB (JNB_09024): NADH-ubiquinone oxidoreductase chain B (EC 1.6.5.3)
  nuoCD (JNB_09019): NADH-ubiquinone oxidoreductase chain C, chainD (EC 1.6.5.3)
  nuoCD (JNB_09014): NADH-ubiquinone oxidoreductase chain C, chainD (EC 1.6.5.3)
  nuoE (JNB_09009): NADH-ubiquinone oxidoreductase chain E (EC 1.6.5.3)
  nuoF (JNB_09004): NADH-ubiquinone oxidoreductase chain F (EC 1.6.5.3)
  nuoG (JNB_08999): NADH-ubiquinone oxidoreductase chain G (EC 1.6.5.3)
  nuoH (JNB_08994): NADH-ubiquinone oxidoreductase chain H (EC 1.6.5.3)
  nuoI (JNB_08989): NADH-quinone oxidoreductase, chain I
  nuoJ (JNB_08984): NADH-ubiquinone oxidoreductase chain J (EC 1.6.5.3)
  nuoK (JNB_08979): NADH-ubiquinone oxidoreductase chain K (EC 1.6.5.3)
  nuoL (JNB_08974): NADH-ubiquinone oxidoreductase chain L (EC 1.6.5.3)
  nuoM (JNB_08969): NADH-ubiquinone oxidoreductase chain M (EC 1.6.5.3)
  nuoN (JNB_08964): NADH-ubiquinone oxidoreductase chain N (EC 1.6.5.3)
